Regulon: RutR regulon
Species: Roseovarius nubinhibens ISM
Database: RegPrecise 3
Biological process: Pyrimidine utilization
Effector: Uracil
Regulator family: TetR
Regulator locus tag: ISM_13625
Regulog: RutR - Rhodobacterales
Regulator type: Transcription factor
Regulation mode: repressor
Size: 15 genes in 4 operons
Method: comparative genomics reconstruction; positions are relative to the first gene's start codon

Regulated operons:
- pytM-pytN-pytO-pytQ-codA. Site: TCTTTACCGTTTGGTAAAAT at -53 (score 5.8). Genes: pytM (ISM_11210): Predicted pyrimidine ABC transporter, substrate-binding protein; pytN (ISM_11215): Predicted pyrimidine ABC transporter, ATP-binding protein; pytO (ISM_11220): Predicted pyrimidine ABC transporter, permease protein 1; pytQ (ISM_11225): Predicted pyrimidine ABC transporter, permease protein 2; codA (ISM_11230): Cytosine deaminase (EC 3.5.4.1).
- rutR. Site: ATTTTACCATTTGGTAAAGT at -147 (score 6). Genes: rutR (ISM_13625): Transcriptional regulator RutR of pyrimidine catabolism, TetR family.
- pydX-pydA. Site: ATTTTACCAATTGATAAAAT at -75 (score 6.2). Genes: pydX (ISM_13640): Pyridine nucleotide-disulphide oxidoreductase associated with reductive pyrimidine catabolism; pydA (ISM_13635): Dihydropyrimidine dehydrogenase [NADP+] (EC 1.3.1.2).
- pydC-pydB-RSP_1242-pytA-pytB-pytC-pytD. Site: ACTTTACCAAATGGTAAAAT at -41 (score 5.9). Genes: pydC (ISM_13620): Beta-ureidopropionase (EC 3.5.1.6); pydB (ISM_13615): phenylhydantoinase; RSP_1242 (ISM_13610): Predicted lyase; pytA (ISM_13605): Pyrimidine ABC transporter, ATP-binding protein; pytB (ISM_13600): Pyrimidine ABC transporter, permease protein 1; pytC (ISM_13595): Pyrimidine ABC transporter, permease protein 2; pytD (ISM_13590): Pyrimidine ABC transporter, substrate-binding protein.
